Curated chemical-gene interactions, Comparative Toxicogenomics Database
Organism: Mus musculus

Interactions in context:
- BDKRB2 affects the susceptibility to the compound (PMID 10614985)
- the compound inhibits the reaction [Nicotine results in increased expression of CHRNA4 protein] (PMID 7756618)
- the compound inhibits the reaction [Nicotine results in increased expression of CHRNB2 protein] (PMID 7756618)

Effects on cell and tissue processes:
- the compound inhibits the reaction [Nicotine affects calcium-mediated signaling], in Vas Deferens (PMID 11566509)
- the compound affects cellular response to nicotine, in Ileum, Myenteric Plexus, Neurons (PMID 27068812)

Compound: Hexamethonium (MeSH D018738)
